Organism: Arabidopsis thaliana
EC: 1.5.1.8; 1.5.1.9

Function
Bifunctional enzyme that catalyzes the first two steps in lysine degradation. The N-terminal and the C-terminal contain lysine-oxoglutarate reductase and saccharopine dehydrogenase activity, respectively. Negatively regulates free Lys accumulation in seeds.

Reactions catalysed
L-Lysine + Hydrogen Ion + NADPH + Oxoglutaric acid => Water + NADP + Saccharopine
Saccharopine + NAD + Water => Hydrogen Ion + NADH + L-Glutamic acid + (S)-2-amino-6-oxohexanoate

Enzyme or complex: Alpha-aminoadipic semialdehyde synthase (LKR/SDH, UniProt Q9SMZ4)